In vitro metabolism assessment of thiacloprid in rainbow trout and rat by LC-UV and high resolution-mass spectrometry
In vitro metabolism assessment of thiacloprid in rainbow trout and rat by LC-UV and high resolution-mass spectrometry. Jose Serrano, et al. Xenobiotica. ;51(5):536-548. PMC9536423, S1

Primary metabolic pathway for Thiacloprid (THI) in in vitro Rat liver microsomes and ex vivo fish liver slices assays.
